Topical L-thyroxine: The Cinderella among hormones waiting to dance on the floor of dermatological therapy?
Topical L-thyroxine: The Cinderella among hormones waiting to dance on the floor of dermatological therapy?. Ralf Paus, et al. Exp Dermatol. ;29(9):910-923. PMC7722149, F1

The genomic and non-genomic effects of thyroid hormones. The genomic effects of thyroid hormones are mediated by TRs. TR can act on the DNA as a homodimer or as a heterodimer with RXR, which is the more stable form. The heterodimer than localizes to thyroid response elements (TREs) that are in the promoter regions of the target genes. Following the recruitment of transcriptional co-activators (CBP/p300, SRC-1/p160, TRAPs), transcription is initiated. The non-genomic effects can be mediated by activation of plasma membrane proteins or via TRs located in the cytoplasm. Integrin αV/β3 can bind T3 and T4, leading to activation of the MAPK1/2 pathway following stimulation of PLC/PKCα. This results in trafficking of ERα and TRβ to the nucleus, and in increased activity of the sodium proton exchanger. Binding of T3 to integrin αV/β3 can also result in activation of the PI3K pathway, resulting in TRα trafficking to the nucleus. Binding of T3 to TRβ in the cytoplasm leads to Akt phosphorylation, which results in mTOR and eNOS activation. DIO, deiodinase; eNOS, endothelial nitric oxide synthase; ER, estrogen receptor; RXR, retinoid X receptor; TR, thyroid receptor; TRE, thyroid response element. Adapted from Davis et al, Chi et al and Jabbar et al

Automatic matches of the figure's words to Homo sapiens gene names (unchecked): MAPK1, TRB, MTOR, TRA, DIO3, DIO2
Automatic matches of the figure's words to Mus musculus gene names (unchecked): Mapk1, Mtor, Dio3, Dio2, T2
